MNXR203828: reaction in the MetaNetX namespace

Reaction: N(4)-(alpha-D-Man-(1->2)-alpha-D-Man-(1->2)-alpha-D-Man-(1->3)-[alpha-D-Man-(1->2)-alpha-D-Man-(1->3)-[alpha-D-Man-(1->2)-alpha-D-Man-(1->6)]-alpha-D-Man-(1->6)]-beta-D-Man-(1->4)-beta-D-GlcNAc-(1->4)-beta-D-GlcNAc)-L-asparaginyl-[protein] (N-glucan mannose isomer 9A1,2,3B1,2,3) + H2O = alpha-D-Man-(1->2)-alpha-D-Man-(1->2)-alpha-D-Man-(1->3)-[alpha-D-Man-(1->2)-alpha-D-Man-(1->3)-[alpha-D-Man-(1->2)-alpha-D-Man-(1->6)]-alpha-D-Man-(1->6)]-beta-D-Man-(1->4)-beta-D-GlcNAc + an N(4)-[beta-D-GlcNAc]-L-asparaginyl-[protein]
Not balanced or not checked.

The same reaction in each source database:
- Rhea 83999: N(4)-(alpha-D-Man-(1->2)-alpha-D-Man-(1->2)-alpha-D-Man-(1->3)-[alpha-D-Man-(1->2)-alpha-D-Man-(1->3)-[alpha-D-Man-(1->2)-alpha-D-Man-(1->6)]-alpha-D-Man-(1->6)]-beta-D-Man-(1->4)-beta-D-GlcNAc-(1->4)-beta-D-GlcNAc)-L-asparaginyl-[protein] (N-glucan mannose isomer 9A1,2,3B1,2,3) + H2O = alpha-D-Man-(1->2)-alpha-D-Man-(1->2)-alpha-D-Man-(1->3)-[alpha-D-Man-(1->2)-alpha-D-Man-(1->3)-[alpha-D-Man-(1->2)-alpha-D-Man-(1->6)]-alpha-D-Man-(1->6)]-beta-D-Man-(1->4)-beta-D-GlcNAc + an N(4)-[beta-D-GlcNAc]-L-asparaginyl-[protein]
